NCOA6-RXRA complex
Homo sapiens, CORUM

Formation of the NCOA6-RXRA complex is greatly enhanced by its cognate ligand 9-cis-retinoic acid.

Synonyms: NRC-RXRA complex
Functions: nucleus; positive regulation of DNA-templated transcription; cellular response to retinoic acid
Drugs: Using CAT reporter gene experiments in HeLa cells, it was shown that alitretinoin (9-cis-retinoic acid) increases the activity of the NCOA6-RXRA complex (PMID: 10866662).
Cell line: in vitro
Purification: two hybrid
Reference: PMID 10866662

Subunits (2):
- NCOA6 (nuclear receptor coactivator 6): Nuclear receptor coactivator 6
- RXRA (retinoid X receptor alpha): Retinoic acid receptor RXR-alpha
